Argininosuccinate synthase (gene ASS1, UniProt P14568, BMDBP00237)

Organism: Bos taurus
Type: enzyme
EC: 6.3.4.5
General function: Nucleotide transport and metabolism
Specific function: One of the enzymes of the urea cycle, the metabolic pathway transforming neurotoxic amonia produced by protein catabolism into inocuous urea in the liver of ureotelic animals. Catalyzes the formation of arginosuccinate from aspartate, citrulline and ATP and together with ASL it is responsible for the biosynthesis of arginine in most body tissues.

Reactions
Adenosine triphosphate + Citrulline + L-Aspartic acid => Adenosine monophosphate + Pyrophosphate + Argininosuccinic acid

Associated metabolites
Argininosuccinic acid; L-Aspartic acid; Pyrophosphate; Citrulline

Pathways
(N(omega)-L-arginino)succinate from L-aspartate and L-citrulline: step 1/1; Amino-acid biosynthesis; L-arginine biosynthesis; L-arginine from L-ornithine and carbamoyl phosphate: step 2/3; Nitrogen metabolism; Urea Cycle (SMP0087224)